Transport systems of one family in the Transporter Classification Database (Putative transport proteins).

Uncharacterized protein of 97 aas and 3 TMSs.
  Example: UP of Stenotrophomonas maltophilia
  Protein: WP_099596062 - WP_099596062.1 hypothetical protein - Stenotrophomonas maltophilia - 3 TMS

Uncharacterized protein of 91 aas and 3 TMSs.
  Example: UP of Duganella sacchari
  Protein: WP_072782069.1 - hypothetical protein - Duganella sacchari - 3 TMS

Uncharacterized Iron-regulated inner membrane protein of 84 aas and 3 TMSs.
  Example: UP of Shewanella oneidensis
  Protein: Q8EJL6 - Iron-regulated inner membrane protein - Shewanella oneidensis (strain MR-1) - 3 TMS

Uncharacterized protein of 109 aas and 4 TMSs in a 1 + 3 TMS arrangement. Shows considerable sequence similarity with 1.A.77.3.32.
  Example: UP of Tenacibaculum sp.
  Protein: WP_093671449.1 - hypothetical protein - Tenacibaculum sp. MAR_2009_124 - 4 TMS

Uncharacterized protein of 110 aas and 4 TMSs.
  Example: UP of Tenacibaculum mesophilum
  Protein: WP_047790183.1 - hypothetical protein - Tenacibaculum mesophilum - 4 TMS

Uncharacterized protein of 110 aas and 4 TMSs.
  Example: UP of Pedobacter hartonius
  Protein: WP_090555989.1 - hypothetical protein - Pedobacter hartonius - 4 TMS

DUF3325 homologue of 108 aas and 4 TMSs. Shows appreciable similarity to 1.E.40.2.1.
  Example: DUF3325 protein of Sphingobium lactosutens
  Protein: WP_021227253.1 - DUF3325 domain-containing protein - Sphingobium lactosutens - 3 TMS

DUF3325 domain-containing proteinof 108 aas and 4 TMSs in a 1 + 3 TMS arrangement.
  Example: DUF3325 protein of Algiphilus aromaticivorans
  Protein: WP_043771556.1 - DUF3325 domain-containing protein - Algiphilus aromaticivorans - 4 TMS

DUF3325 domain-containing proteinof 107 aas and 4 TMSs in a 1 + 3 arrangement.
  Example: DUF3325 domain protein of Shewanella algae
  Protein: WP_045282628.1 - DUF3325 domain-containing protein - Shewanella algae - 4 TMS

DUF3325 domain-containing proteinof 109 aas and 4 TMSs.
  Example: DUF 3325 protein of Pseudomonas viridiflava
  Protein: WP_099226882.1 - DUF3325 domain-containing protein - Pseudomonas viridiflava - 4 TMS

The entry described above is The Uncharacterized Small 3 TMS Protein (US3P) Family (TC 9.B.283).